BBOX1-AS1 (Homo sapiens): relations recorded in Comparative Toxicogenomics Database

BBOX1-AS1 is affected by Lactic Acid [PMID 30851411]; S-(1,2-dichlorovinyl)-L-cysteine [PMID 35811015]; aflatoxin B1 [PMID 30157460]; benzo[a]pyrene [PMID 30157460]; lipopolysaccharide [PMID 35811015]; propofol [PMID 35238236].